Protein: RIT1 (Ras like without CAAX 1)
Species: Homo sapiens
Database: PhosphoSitePlus regulatory sites
Protein type: G protein; G protein, monomeric; G protein, monomeric, Ras
UniProt: Q92963

Modified sites with a known effect (1):
- S209 phosphorylation: SVWKRLKsPFRKKKD | function: molecular association, regulation; intracellular localization | protein binding: P311 (disrupted); Mad2 (disrupted) | note: regulates MAD2 dimerization by binding to MAD2 | PMID 34237269
